A KEGG ortholog group

Reactions catalysed:
  p-Cymene + Oxygen + 2 Reduced ferredoxin + 2 H+ <=> p-Cumic alcohol + 2 Oxidized ferredoxin + H2O (R05266)

Pathways:
  Xylene degradation (map00622)
  Metabolic pathways (map01100)
  Microbial metabolism in diverse environments (map01120)
  Degradation of aromatic compounds (map01220)

Modules:
  Cymene degradation, p-cymene => p-cumate (M00419)

Functional classification:
  Enzymes > 1. Oxidoreductases > 1.14  Acting on paired donors, with incorporation or reduction of molecular oxygen > 1.14.15  With reduced iron-sulfur protein as one donor, and incorporation of one atom of oxygen into the other donor > 1.14.15.25  this ortholog

Name of this ortholog: p-cymene methyl-monooxygenase
KEGG ortholog K10616
Symbol: cymAa
EC: 1.14.15.25

Cross-references:
  GO: 0018694

References:
  Eaton RW. p-Cymene catabolic pathway in Pseudomonas putida F1: cloning and characterization of DNA encoding conversion of p-cymene to p-cumate. J Bacteriol 179:3171-80 (1997) PMID:9150211
  Nishio T et al. Biotransformations catalyzed by cloned p-cymene monooxygenase from Pseudomonas putida F1. Appl Microbiol Biotechnol 55:321-5 (2001) doi:10.1007/s002530000584
